Organism: Bos taurus

Pathways
De Novo Triacylglycerol Biosynthesis TG(22:0/22:0/i-15:0) (SMP0109887); De Novo Triacylglycerol Biosynthesis TG(22:0/22:0/i-16:0) (SMP0109888); De Novo Triacylglycerol Biosynthesis TG(22:0/22:0/i-17:0) (SMP0109889); De Novo Triacylglycerol Biosynthesis TG(22:0/22:0/i-18:0) (SMP0109890); De Novo Triacylglycerol Biosynthesis TG(22:0/22:0/i-19:0) (SMP0109891); De Novo Triacylglycerol Biosynthesis TG(22:0/22:0/i-20:0) (SMP0109892); De Novo Triacylglycerol Biosynthesis TG(22:0/22:0/i-21:0) (SMP0109893); De Novo Triacylglycerol Biosynthesis TG(22:0/22:0/i-22:0) (SMP0109894); De Novo Triacylglycerol Biosynthesis TG(22:0/22:0/i-24:0) (SMP0109895); De Novo Triacylglycerol Biosynthesis TG(22:0/22:1(13Z)/22:1(13Z)) (SMP0076995); De Novo Triacylglycerol Biosynthesis TG(22:0/22:1(13Z)/22:2(13Z,16Z)) (SMP0076996); De Novo Triacylglycerol Biosynthesis TG(22:0/22:1(13Z)/22:4(7Z,10Z,13Z,16Z)) (SMP0076997); De Novo Triacylglycerol Biosynthesis TG(22:0/22:1(13Z)/22:5(4Z,7Z,10Z,13Z,16Z)) (SMP0076998); De Novo Triacylglycerol Biosynthesis TG(22:0/22:1(13Z)/22:5(7Z,10Z,13Z,16Z,19Z)) (SMP0076999); De Novo Triacylglycerol Biosynthesis TG(22:0/22:1(13Z)/22:6(4Z,7Z,10Z,13Z,16Z,19Z)) (SMP0077000); De Novo Triacylglycerol Biosynthesis TG(22:0/22:1(13Z)/24:0) (SMP0077001); De Novo Triacylglycerol Biosynthesis TG(22:0/22:1(13Z)/24:1(15Z)) (SMP0077002); De Novo Triacylglycerol Biosynthesis TG(22:0/22:2(13Z,16Z)/22:2(13Z,16Z)) (SMP0077003); De Novo Triacylglycerol Biosynthesis TG(22:0/22:2(13Z,16Z)/22:4(7Z,10Z,13Z,16Z)) (SMP0077004); De Novo Triacylglycerol Biosynthesis TG(22:0/22:2(13Z,16Z)/22:5(4Z,7Z,10Z,13Z,16Z)) (SMP0077005); De Novo Triacylglycerol Biosynthesis TG(22:0/22:2(13Z,16Z)/22:5(7Z,10Z,13Z,16Z,19Z)) (SMP0077006); De Novo Triacylglycerol Biosynthesis TG(22:0/22:2(13Z,16Z)/22:6(4Z,7Z,10Z,13Z,16Z,19Z)) (SMP0077007); De Novo Triacylglycerol Biosynthesis TG(22:0/22:2(13Z,16Z)/24:0) (SMP0077008); De Novo Triacylglycerol Biosynthesis TG(22:0/22:2(13Z,16Z)/24:1(15Z)) (SMP0077009); De Novo Triacylglycerol Biosynthesis TG(22:0/22:4(7Z,10Z,13Z,16Z)/22:4(7Z,10Z,13Z,16Z)) (SMP0077010); De Novo Triacylglycerol Biosynthesis TG(22:0/22:4(7Z,10Z,13Z,16Z)/22:5(4Z,7Z,10Z,13Z,16Z)) (SMP0077011); De Novo Triacylglycerol Biosynthesis TG(22:0/22:4(7Z,10Z,13Z,16Z)/22:5(7Z,10Z,13Z,16Z,19Z)) (SMP0077012); De Novo Triacylglycerol Biosynthesis TG(22:0/22:4(7Z,10Z,13Z,16Z)/22:6(4Z,7Z,10Z,13Z,16Z,19Z)) (SMP0077013); De Novo Triacylglycerol Biosynthesis TG(22:0/22:4(7Z,10Z,13Z,16Z)/24:0) (SMP0077014); De Novo Triacylglycerol Biosynthesis TG(22:0/22:4(7Z,10Z,13Z,16Z)/24:1(15Z)) (SMP0077015); De Novo Triacylglycerol Biosynthesis TG(22:0/22:5(4Z,7Z,10Z,13Z,16Z)/22:5(4Z,7Z,10Z,13Z,16Z)) (SMP0077016); De Novo Triacylglycerol Biosynthesis TG(22:0/22:5(4Z,7Z,10Z,13Z,16Z)/22:5(7Z,10Z,13Z,16Z,19Z)) (SMP0077017); De Novo Triacylglycerol Biosynthesis TG(22:0/22:5(4Z,7Z,10Z,13Z,16Z)/22:6(4Z,7Z,10Z,13Z,16Z,19Z)) (SMP0077018); De Novo Triacylglycerol Biosynthesis TG(22:0/22:5(4Z,7Z,10Z,13Z,16Z)/24:0) (SMP0077019); De Novo Triacylglycerol Biosynthesis TG(22:0/22:5(4Z,7Z,10Z,13Z,16Z)/24:1(15Z)) (SMP0077020); De Novo Triacylglycerol Biosynthesis TG(22:0/22:5(7Z,10Z,13Z,16Z,19Z)/22:5(7Z,10Z,13Z,16Z,19Z)) (SMP0077021); De Novo Triacylglycerol Biosynthesis TG(22:0/22:5(7Z,10Z,13Z,16Z,19Z)/22:6(4Z,7Z,10Z,13Z,16Z,19Z)) (SMP0077022); De Novo Triacylglycerol Biosynthesis TG(22:0/22:5(7Z,10Z,13Z,16Z,19Z)/24:0) (SMP0077023); De Novo Triacylglycerol Biosynthesis TG(22:0/22:5(7Z,10Z,13Z,16Z,19Z)/24:1(15Z)) (SMP0077024); De Novo Triacylglycerol Biosynthesis TG(22:0/22:6(4Z,7Z,10Z,13Z,16Z,19Z)/22:6(4Z,7Z,10Z,13Z,16Z,19Z)) (SMP0077025); De Novo Triacylglycerol Biosynthesis TG(22:0/22:6(4Z,7Z,10Z,13Z,16Z,19Z)/24:0) (SMP0077026); De Novo Triacylglycerol Biosynthesis TG(22:0/22:6(4Z,7Z,10Z,13Z,16Z,19Z)/24:1(15Z)) (SMP0077027); De Novo Triacylglycerol Biosynthesis TG(22:0/24:0/24:0) (SMP0077028); De Novo Triacylglycerol Biosynthesis TG(22:0/24:0/24:1(15Z)) (SMP0077029); De Novo Triacylglycerol Biosynthesis TG(22:0/24:1(15Z)/24:1(15Z)) (SMP0077030); De Novo Triacylglycerol Biosynthesis TG(22:0/8:0/10:0) (SMP0108416); De Novo Triacylglycerol Biosynthesis TG(22:0/8:0/14:0) (SMP0108418); De Novo Triacylglycerol Biosynthesis TG(22:0/8:0/16:0) (SMP0108427); De Novo Triacylglycerol Biosynthesis TG(22:0/8:0/8:0) (SMP0108429); De Novo Triacylglycerol Biosynthesis TG(22:0/8:0/a-13:0) (SMP0109896); De Novo Triacylglycerol Biosynthesis TG(22:0/8:0/a-15:0) (SMP0109897); De Novo Triacylglycerol Biosynthesis TG(22:0/8:0/a-17:0) (SMP0109898); De Novo Triacylglycerol Biosynthesis TG(22:0/8:0/a-21:0) (SMP0109899); De Novo Triacylglycerol Biosynthesis TG(22:0/8:0/a-25:0) (SMP0109900); De Novo Triacylglycerol Biosynthesis TG(22:0/8:0/i-12:0) (SMP0109901); De Novo Triacylglycerol Biosynthesis TG(22:0/8:0/i-13:0) (SMP0109902); De Novo Triacylglycerol Biosynthesis TG(22:0/8:0/i-14:0) (SMP0109903); De Novo Triacylglycerol Biosynthesis TG(22:0/8:0/i-15:0) (SMP0109904); De Novo Triacylglycerol Biosynthesis TG(22:0/8:0/i-16:0) (SMP0109905); De Novo Triacylglycerol Biosynthesis TG(22:0/8:0/i-17:0) (SMP0109906); De Novo Triacylglycerol Biosynthesis TG(22:0/8:0/i-18:0) (SMP0109907); De Novo Triacylglycerol Biosynthesis TG(22:0/8:0/i-19:0) (SMP0109908); De Novo Triacylglycerol Biosynthesis TG(22:0/8:0/i-20:0) (SMP0109909); De Novo Triacylglycerol Biosynthesis TG(22:0/8:0/i-21:0) (SMP0109910); De Novo Triacylglycerol Biosynthesis TG(22:0/8:0/i-22:0) (SMP0109911); De Novo Triacylglycerol Biosynthesis TG(22:0/8:0/i-24:0) (SMP0109912); De Novo Triacylglycerol Biosynthesis TG(22:0/a-13:0/a-13:0) (SMP0109913); De Novo Triacylglycerol Biosynthesis TG(22:0/a-13:0/a-15:0) (SMP0109914); De Novo Triacylglycerol Biosynthesis TG(22:0/a-13:0/a-17:0) (SMP0109915); De Novo Triacylglycerol Biosynthesis TG(22:0/a-13:0/a-21:0) (SMP0109916); De Novo Triacylglycerol Biosynthesis TG(22:0/a-13:0/a-25:0) (SMP0109917); De Novo Triacylglycerol Biosynthesis TG(22:0/a-13:0/i-12:0) (SMP0109918); De Novo Triacylglycerol Biosynthesis TG(22:0/a-13:0/i-13:0) (SMP0109919); De Novo Triacylglycerol Biosynthesis TG(22:0/a-13:0/i-14:0) (SMP0109920); De Novo Triacylglycerol Biosynthesis TG(22:0/a-13:0/i-15:0) (SMP0109921); De Novo Triacylglycerol Biosynthesis TG(22:0/a-13:0/i-16:0) (SMP0109922); De Novo Triacylglycerol Biosynthesis TG(22:0/a-13:0/i-17:0) (SMP0109923); De Novo Triacylglycerol Biosynthesis TG(22:0/a-13:0/i-18:0) (SMP0109924); De Novo Triacylglycerol Biosynthesis TG(22:0/a-13:0/i-19:0) (SMP0109925); De Novo Triacylglycerol Biosynthesis TG(22:0/a-13:0/i-20:0) (SMP0109926); De Novo Triacylglycerol Biosynthesis TG(22:0/a-13:0/i-21:0) (SMP0109927); De Novo Triacylglycerol Biosynthesis TG(22:0/a-13:0/i-22:0) (SMP0109928); De Novo Triacylglycerol Biosynthesis TG(22:0/a-13:0/i-24:0) (SMP0109929); De Novo Triacylglycerol Biosynthesis TG(22:0/a-15:0/a-15:0) (SMP0109930); De Novo Triacylglycerol Biosynthesis TG(22:0/a-15:0/a-17:0) (SMP0109931); De Novo Triacylglycerol Biosynthesis TG(22:0/a-15:0/a-21:0) (SMP0109932); De Novo Triacylglycerol Biosynthesis TG(22:0/a-15:0/a-25:0) (SMP0109933); De Novo Triacylglycerol Biosynthesis TG(22:0/a-15:0/i-12:0) (SMP0109934); De Novo Triacylglycerol Biosynthesis TG(22:0/a-15:0/i-13:0) (SMP0109935); De Novo Triacylglycerol Biosynthesis TG(22:0/a-15:0/i-14:0) (SMP0109936); De Novo Triacylglycerol Biosynthesis TG(22:0/a-15:0/i-15:0) (SMP0109937); De Novo Triacylglycerol Biosynthesis TG(22:0/a-15:0/i-16:0) (SMP0109938); De Novo Triacylglycerol Biosynthesis TG(22:0/a-15:0/i-17:0) (SMP0109939); De Novo Triacylglycerol Biosynthesis TG(22:0/a-15:0/i-18:0) (SMP0109940); De Novo Triacylglycerol Biosynthesis TG(22:0/a-15:0/i-19:0) (SMP0109941); De Novo Triacylglycerol Biosynthesis TG(22:0/a-15:0/i-20:0) (SMP0109942); De Novo Triacylglycerol Biosynthesis TG(22:0/a-15:0/i-21:0) (SMP0109943); De Novo Triacylglycerol Biosynthesis TG(22:0/a-15:0/i-22:0) (SMP0109944); De Novo Triacylglycerol Biosynthesis TG(22:0/a-15:0/i-24:0) (SMP0109945); De Novo Triacylglycerol Biosynthesis TG(22:0/a-17:0/a-17:0) (SMP0109946); De Novo Triacylglycerol Biosynthesis TG(22:0/a-17:0/a-21:0) (SMP0109947); De Novo Triacylglycerol Biosynthesis TG(22:0/a-17:0/a-25:0) (SMP0109948); De Novo Triacylglycerol Biosynthesis TG(22:0/a-17:0/i-12:0) (SMP0109949); De Novo Triacylglycerol Biosynthesis TG(22:0/a-17:0/i-13:0) (SMP0109950); De Novo Triacylglycerol Biosynthesis TG(22:0/a-17:0/i-14:0) (SMP0109951); De Novo Triacylglycerol Biosynthesis TG(22:0/a-17:0/i-15:0) (SMP0109952); De Novo Triacylglycerol Biosynthesis TG(22:0/a-17:0/i-16:0) (SMP0109953); De Novo Triacylglycerol Biosynthesis TG(22:0/a-17:0/i-17:0) (SMP0109954); De Novo Triacylglycerol Biosynthesis TG(22:0/a-17:0/i-18:0) (SMP0109955); De Novo Triacylglycerol Biosynthesis TG(22:0/a-17:0/i-19:0) (SMP0109956); De Novo Triacylglycerol Biosynthesis TG(22:0/a-17:0/i-20:0) (SMP0109957); De Novo Triacylglycerol Biosynthesis TG(22:0/a-17:0/i-21:0) (SMP0109958); De Novo Triacylglycerol Biosynthesis TG(22:0/a-17:0/i-22:0) (SMP0109959); De Novo Triacylglycerol Biosynthesis TG(22:0/a-17:0/i-24:0) (SMP0109960); De Novo Triacylglycerol Biosynthesis TG(22:0/a-21:0/a-21:0) (SMP0109961); De Novo Triacylglycerol Biosynthesis TG(22:0/a-21:0/a-25:0) (SMP0109962); De Novo Triacylglycerol Biosynthesis TG(22:0/a-21:0/i-12:0) (SMP0109963); De Novo Triacylglycerol Biosynthesis TG(22:0/a-21:0/i-13:0) (SMP0109964); De Novo Triacylglycerol Biosynthesis TG(22:0/a-21:0/i-14:0) (SMP0109965); De Novo Triacylglycerol Biosynthesis TG(22:0/a-21:0/i-15:0) (SMP0109966); De Novo Triacylglycerol Biosynthesis TG(22:0/a-21:0/i-16:0) (SMP0109967); De Novo Triacylglycerol Biosynthesis TG(22:0/a-21:0/i-17:0) (SMP0109968); De Novo Triacylglycerol Biosynthesis TG(22:0/a-21:0/i-18:0) (SMP0109969); De Novo Triacylglycerol Biosynthesis TG(22:0/a-21:0/i-19:0) (SMP0109970); De Novo Triacylglycerol Biosynthesis TG(22:0/a-21:0/i-20:0) (SMP0109971); De Novo Triacylglycerol Biosynthesis TG(22:0/a-21:0/i-21:0) (SMP0109972); De Novo Triacylglycerol Biosynthesis TG(22:0/a-21:0/i-22:0) (SMP0109973); De Novo Triacylglycerol Biosynthesis TG(22:0/a-21:0/i-24:0) (SMP0109974); De Novo Triacylglycerol Biosynthesis TG(22:0/a-25:0/a-25:0) (SMP0109975); De Novo Triacylglycerol Biosynthesis TG(22:0/a-25:0/i-12:0) (SMP0109976); De Novo Triacylglycerol Biosynthesis TG(22:0/a-25:0/i-13:0) (SMP0109977); De Novo Triacylglycerol Biosynthesis TG(22:0/a-25:0/i-14:0) (SMP0109978); De Novo Triacylglycerol Biosynthesis TG(22:0/a-25:0/i-15:0) (SMP0109979); De Novo Triacylglycerol Biosynthesis TG(22:0/a-25:0/i-16:0) (SMP0109980); De Novo Triacylglycerol Biosynthesis TG(22:0/a-25:0/i-17:0) (SMP0109981); De Novo Triacylglycerol Biosynthesis TG(22:0/a-25:0/i-18:0) (SMP0109982); De Novo Triacylglycerol Biosynthesis TG(22:0/a-25:0/i-19:0) (SMP0109983); De Novo Triacylglycerol Biosynthesis TG(22:0/a-25:0/i-20:0) (SMP0109984); De Novo Triacylglycerol Biosynthesis TG(22:0/a-25:0/i-21:0) (SMP0109985); De Novo Triacylglycerol Biosynthesis TG(22:0/a-25:0/i-22:0) (SMP0109986); De Novo Triacylglycerol Biosynthesis TG(22:0/a-25:0/i-24:0) (SMP0109987); De Novo Triacylglycerol Biosynthesis TG(22:0/i-12:0/i-12:0) (SMP0109988); De Novo Triacylglycerol Biosynthesis TG(22:0/i-12:0/i-13:0) (SMP0109989); De Novo Triacylglycerol Biosynthesis TG(22:0/i-12:0/i-14:0) (SMP0109990); De Novo Triacylglycerol Biosynthesis TG(22:0/i-12:0/i-15:0) (SMP0109991); De Novo Triacylglycerol Biosynthesis TG(22:0/i-12:0/i-16:0) (SMP0109992); De Novo Triacylglycerol Biosynthesis TG(22:0/i-12:0/i-17:0) (SMP0109993); De Novo Triacylglycerol Biosynthesis TG(22:0/i-12:0/i-18:0) (SMP0109994); De Novo Triacylglycerol Biosynthesis TG(22:0/i-12:0/i-19:0) (SMP0109995); De Novo Triacylglycerol Biosynthesis TG(22:0/i-12:0/i-20:0) (SMP0109996); De Novo Triacylglycerol Biosynthesis TG(22:0/i-12:0/i-21:0) (SMP0109997); De Novo Triacylglycerol Biosynthesis TG(22:0/i-12:0/i-22:0) (SMP0109998); De Novo Triacylglycerol Biosynthesis TG(22:0/i-12:0/i-24:0) (SMP0109999); De Novo Triacylglycerol Biosynthesis TG(22:0/i-13:0/i-13:0) (SMP0110000); De Novo Triacylglycerol Biosynthesis TG(22:0/i-13:0/i-14:0) (SMP0110001); De Novo Triacylglycerol Biosynthesis TG(22:0/i-13:0/i-15:0) (SMP0110002); De Novo Triacylglycerol Biosynthesis TG(22:0/i-13:0/i-16:0) (SMP0110003); De Novo Triacylglycerol Biosynthesis TG(22:0/i-13:0/i-17:0) (SMP0110004); De Novo Triacylglycerol Biosynthesis TG(22:0/i-13:0/i-18:0) (SMP0110005); De Novo Triacylglycerol Biosynthesis TG(22:0/i-13:0/i-19:0) (SMP0110006); De Novo Triacylglycerol Biosynthesis TG(22:0/i-13:0/i-20:0) (SMP0110007); De Novo Triacylglycerol Biosynthesis TG(22:0/i-13:0/i-21:0) (SMP0110008); De Novo Triacylglycerol Biosynthesis TG(22:0/i-13:0/i-22:0) (SMP0110009); De Novo Triacylglycerol Biosynthesis TG(22:0/i-13:0/i-24:0) (SMP0110010); De Novo Triacylglycerol Biosynthesis TG(22:0/i-14:0/i-14:0) (SMP0110011); De Novo Triacylglycerol Biosynthesis TG(22:0/i-14:0/i-15:0) (SMP0110012); De Novo Triacylglycerol Biosynthesis TG(22:0/i-14:0/i-16:0) (SMP0110013); De Novo Triacylglycerol Biosynthesis TG(22:0/i-14:0/i-17:0) (SMP0110014); De Novo Triacylglycerol Biosynthesis TG(22:0/i-14:0/i-18:0) (SMP0110015); De Novo Triacylglycerol Biosynthesis TG(22:0/i-14:0/i-19:0) (SMP0110016); De Novo Triacylglycerol Biosynthesis TG(22:0/i-14:0/i-20:0) (SMP0110017); De Novo Triacylglycerol Biosynthesis TG(22:0/i-14:0/i-21:0) (SMP0110018); De Novo Triacylglycerol Biosynthesis TG(22:0/i-14:0/i-22:0) (SMP0110019); De Novo Triacylglycerol Biosynthesis TG(22:0/i-14:0/i-24:0) (SMP0110020); De Novo Triacylglycerol Biosynthesis TG(22:0/i-15:0/i-15:0) (SMP0110021); De Novo Triacylglycerol Biosynthesis TG(22:0/i-15:0/i-16:0) (SMP0110022); De Novo Triacylglycerol Biosynthesis TG(22:0/i-15:0/i-17:0) (SMP0110023); De Novo Triacylglycerol Biosynthesis TG(22:0/i-15:0/i-18:0) (SMP0110024); De Novo Triacylglycerol Biosynthesis TG(22:0/i-15:0/i-19:0) (SMP0110025); De Novo Triacylglycerol Biosynthesis TG(22:0/i-15:0/i-20:0) (SMP0110026); De Novo Triacylglycerol Biosynthesis TG(22:0/i-15:0/i-21:0) (SMP0110027); De Novo Triacylglycerol Biosynthesis TG(22:0/i-15:0/i-22:0) (SMP0110028); De Novo Triacylglycerol Biosynthesis TG(22:0/i-15:0/i-24:0) (SMP0110029); De Novo Triacylglycerol Biosynthesis TG(22:0/i-16:0/i-16:0) (SMP0110030); De Novo Triacylglycerol Biosynthesis TG(22:0/i-16:0/i-17:0) (SMP0110031); De Novo Triacylglycerol Biosynthesis TG(22:0/i-16:0/i-18:0) (SMP0110032); De Novo Triacylglycerol Biosynthesis TG(22:0/i-16:0/i-19:0) (SMP0110033); De Novo Triacylglycerol Biosynthesis TG(22:0/i-16:0/i-20:0) (SMP0110034); De Novo Triacylglycerol Biosynthesis TG(22:0/i-16:0/i-21:0) (SMP0110035); De Novo Triacylglycerol Biosynthesis TG(22:0/i-16:0/i-22:0) (SMP0110036); De Novo Triacylglycerol Biosynthesis TG(22:0/i-16:0/i-24:0) (SMP0110037); De Novo Triacylglycerol Biosynthesis TG(22:0/i-17:0/i-17:0) (SMP0110038); De Novo Triacylglycerol Biosynthesis TG(22:0/i-17:0/i-18:0) (SMP0110039); De Novo Triacylglycerol Biosynthesis TG(22:0/i-17:0/i-19:0) (SMP0110040); De Novo Triacylglycerol Biosynthesis TG(22:0/i-17:0/i-20:0) (SMP0110041); De Novo Triacylglycerol Biosynthesis TG(22:0/i-17:0/i-21:0) (SMP0110042); De Novo Triacylglycerol Biosynthesis TG(22:0/i-17:0/i-22:0) (SMP0110043); De Novo Triacylglycerol Biosynthesis TG(22:0/i-17:0/i-24:0) (SMP0110044); De Novo Triacylglycerol Biosynthesis TG(22:0/i-18:0/i-18:0) (SMP0110045); De Novo Triacylglycerol Biosynthesis TG(22:0/i-18:0/i-19:0) (SMP0110046); De Novo Triacylglycerol Biosynthesis TG(22:0/i-18:0/i-20:0) (SMP0110047); De Novo Triacylglycerol Biosynthesis TG(22:0/i-18:0/i-21:0) (SMP0110048); De Novo Triacylglycerol Biosynthesis TG(22:0/i-18:0/i-22:0) (SMP0110049); De Novo Triacylglycerol Biosynthesis TG(22:0/i-18:0/i-24:0) (SMP0110050); De Novo Triacylglycerol Biosynthesis TG(22:0/i-19:0/i-19:0) (SMP0110051); De Novo Triacylglycerol Biosynthesis TG(22:0/i-19:0/i-20:0) (SMP0110052); De Novo Triacylglycerol Biosynthesis TG(22:0/i-19:0/i-21:0) (SMP0110053); De Novo Triacylglycerol Biosynthesis TG(22:0/i-19:0/i-22:0) (SMP0110054); De Novo Triacylglycerol Biosynthesis TG(22:0/i-19:0/i-24:0) (SMP0110055); De Novo Triacylglycerol Biosynthesis TG(22:0/i-20:0/i-20:0) (SMP0110056); De Novo Triacylglycerol Biosynthesis TG(22:0/i-20:0/i-21:0) (SMP0110057); De Novo Triacylglycerol Biosynthesis TG(22:0/i-20:0/i-22:0) (SMP0110058); De Novo Triacylglycerol Biosynthesis TG(22:0/i-20:0/i-24:0) (SMP0110059); De Novo Triacylglycerol Biosynthesis TG(22:0/i-21:0/i-21:0) (SMP0110060); De Novo Triacylglycerol Biosynthesis TG(22:0/i-21:0/i-22:0) (SMP0110061); De Novo Triacylglycerol Biosynthesis TG(22:0/i-21:0/i-24:0) (SMP0110062); De Novo Triacylglycerol Biosynthesis TG(22:0/i-22:0/i-22:0) (SMP0110063); De Novo Triacylglycerol Biosynthesis TG(22:0/i-22:0/i-24:0) (SMP0110064); De Novo Triacylglycerol Biosynthesis TG(22:0/i-24:0/i-24:0) (SMP0110065); De Novo Triacylglycerol Biosynthesis TG(22:1(13Z)/19:2(10Z,13Z)/22:6(4Z,7Z,10Z,13Z,16Z,19Z)) (SMP0108540); De Novo Triacylglycerol Biosynthesis TG(22:1(13Z)/22:1(13Z)/22:1(13Z)) (SMP0077031); De Novo Triacylglycerol Biosynthesis TG(22:1(13Z)/22:1(13Z)/22:2(13Z,16Z)) (SMP0077032); De Novo Triacylglycerol Biosynthesis TG(22:1(13Z)/22:1(13Z)/22:4(7Z,10Z,13Z,16Z)) (SMP0077033); De Novo Triacylglycerol Biosynthesis TG(22:1(13Z)/22:1(13Z)/22:5(4Z,7Z,10Z,13Z,16Z)) (SMP0077034); De Novo Triacylglycerol Biosynthesis TG(22:1(13Z)/22:1(13Z)/22:5(7Z,10Z,13Z,16Z,19Z)) (SMP0077035); De Novo Triacylglycerol Biosynthesis TG(22:1(13Z)/22:1(13Z)/22:6(4Z,7Z,10Z,13Z,16Z,19Z)) (SMP0077036); De Novo Triacylglycerol Biosynthesis TG(22:1(13Z)/22:1(13Z)/24:0) (SMP0077037); De Novo Triacylglycerol Biosynthesis TG(22:1(13Z)/22:1(13Z)/24:1(15Z)) (SMP0077038); De Novo Triacylglycerol Biosynthesis TG(22:1(13Z)/22:2(13Z,16Z)/22:2(13Z,16Z)) (SMP0077039); De Novo Triacylglycerol Biosynthesis TG(22:1(13Z)/22:2(13Z,16Z)/22:4(7Z,10Z,13Z,16Z)) (SMP0077040); De Novo Triacylglycerol Biosynthesis TG(22:1(13Z)/22:2(13Z,16Z)/22:5(4Z,7Z,10Z,13Z,16Z)) (SMP0077041); De Novo Triacylglycerol Biosynthesis TG(22:1(13Z)/22:2(13Z,16Z)/22:5(7Z,10Z,13Z,16Z,19Z)) (SMP0077042); De Novo Triacylglycerol Biosynthesis TG(22:1(13Z)/22:2(13Z,16Z)/22:6(4Z,7Z,10Z,13Z,16Z,19Z)) (SMP0077043); De Novo Triacylglycerol Biosynthesis TG(22:1(13Z)/22:2(13Z,16Z)/24:0) (SMP0077044); De Novo Triacylglycerol Biosynthesis TG(22:1(13Z)/22:2(13Z,16Z)/24:1(15Z)) (SMP0077045); De Novo Triacylglycerol Biosynthesis TG(22:1(13Z)/22:4(7Z,10Z,13Z,16Z)/22:4(7Z,10Z,13Z,16Z)) (SMP0077046); De Novo Triacylglycerol Biosynthesis TG(22:1(13Z)/22:4(7Z,10Z,13Z,16Z)/22:5(4Z,7Z,10Z,13Z,16Z)) (SMP0077047); De Novo Triacylglycerol Biosynthesis TG(22:1(13Z)/22:4(7Z,10Z,13Z,16Z)/22:5(7Z,10Z,13Z,16Z,19Z)) (SMP0077048); De Novo Triacylglycerol Biosynthesis TG(22:1(13Z)/22:4(7Z,10Z,13Z,16Z)/22:6(4Z,7Z,10Z,13Z,16Z,19Z)) (SMP0077049); De Novo Triacylglycerol Biosynthesis TG(22:1(13Z)/22:4(7Z,10Z,13Z,16Z)/24:0) (SMP0077050); De Novo Triacylglycerol Biosynthesis TG(22:1(13Z)/22:4(7Z,10Z,13Z,16Z)/24:1(15Z)) (SMP0077051); De Novo Triacylglycerol Biosynthesis TG(22:1(13Z)/22:5(4Z,7Z,10Z,13Z,16Z)/22:5(4Z,7Z,10Z,13Z,16Z)) (SMP0077052); De Novo Triacylglycerol Biosynthesis TG(22:1(13Z)/22:5(4Z,7Z,10Z,13Z,16Z)/22:5(7Z,10Z,13Z,16Z,19Z)) (SMP0077053); De Novo Triacylglycerol Biosynthesis TG(22:1(13Z)/22:5(4Z,7Z,10Z,13Z,16Z)/22:6(4Z,7Z,10Z,13Z,16Z,19Z)) (SMP0077054); De Novo Triacylglycerol Biosynthesis TG(22:1(13Z)/22:5(4Z,7Z,10Z,13Z,16Z)/24:0) (SMP0077055); De Novo Triacylglycerol Biosynthesis TG(22:1(13Z)/22:5(4Z,7Z,10Z,13Z,16Z)/24:1(15Z)) (SMP0077056); De Novo Triacylglycerol Biosynthesis TG(22:1(13Z)/22:5(7Z,10Z,13Z,16Z,19Z)/22:5(7Z,10Z,13Z,16Z,19Z)) (SMP0077057); De Novo Triacylglycerol Biosynthesis TG(22:1(13Z)/22:5(7Z,10Z,13Z,16Z,19Z)/22:6(4Z,7Z,10Z,13Z,16Z,19Z)) (SMP0077058); De Novo Triacylglycerol Biosynthesis TG(22:1(13Z)/22:5(7Z,10Z,13Z,16Z,19Z)/24:0) (SMP0077059); De Novo Triacylglycerol Biosynthesis TG(22:1(13Z)/22:5(7Z,10Z,13Z,16Z,19Z)/24:1(15Z)) (SMP0077060); De Novo Triacylglycerol Biosynthesis TG(22:1(13Z)/22:6(4Z,7Z,10Z,13Z,16Z,19Z)/22:6(4Z,7Z,10Z,13Z,16Z,19Z)) (SMP0077061); De Novo Triacylglycerol Biosynthesis TG(22:1(13Z)/22:6(4Z,7Z,10Z,13Z,16Z,19Z)/24:0) (SMP0077062); De Novo Triacylglycerol Biosynthesis TG(22:1(13Z)/22:6(4Z,7Z,10Z,13Z,16Z,19Z)/24:1(15Z)) (SMP0077063); De Novo Triacylglycerol Biosynthesis TG(22:1(13Z)/24:0/24:0) (SMP0077064); De Novo Triacylglycerol Biosynthesis TG(22:1(13Z)/24:0/24:1(15Z)) (SMP0077065); De Novo Triacylglycerol Biosynthesis TG(22:1(13Z)/24:1(15Z)/24:1(15Z)) (SMP0077066); De Novo Triacylglycerol Biosynthesis TG(22:2(13Z,16Z)/22:2(13Z,16Z)/22:2(13Z,16Z)) (SMP0077067); De Novo Triacylglycerol Biosynthesis TG(22:2(13Z,16Z)/22:2(13Z,16Z)/22:4(7Z,10Z,13Z,16Z)) (SMP0077068); De Novo Triacylglycerol Biosynthesis TG(22:2(13Z,16Z)/22:2(13Z,16Z)/22:5(4Z,7Z,10Z,13Z,16Z)) (SMP0077069); De Novo Triacylglycerol Biosynthesis TG(22:2(13Z,16Z)/22:2(13Z,16Z)/22:5(7Z,10Z,13Z,16Z,19Z)) (SMP0077070); De Novo Triacylglycerol Biosynthesis TG(22:2(13Z,16Z)/22:2(13Z,16Z)/22:6(4Z,7Z,10Z,13Z,16Z,19Z)) (SMP0077071); De Novo Triacylglycerol Biosynthesis TG(22:2(13Z,16Z)/22:2(13Z,16Z)/24:0) (SMP0077072); De Novo Triacylglycerol Biosynthesis TG(22:2(13Z,16Z)/22:2(13Z,16Z)/24:1(15Z)) (SMP0077073); De Novo Triacylglycerol Biosynthesis TG(22:2(13Z,16Z)/22:4(7Z,10Z,13Z,16Z)/22:4(7Z,10Z,13Z,16Z)) (SMP0077074); De Novo Triacylglycerol Biosynthesis TG(22:2(13Z,16Z)/22:4(7Z,10Z,13Z,16Z)/22:5(4Z,7Z,10Z,13Z,16Z)) (SMP0077075); De Novo Triacylglycerol Biosynthesis TG(22:2(13Z,16Z)/22:4(7Z,10Z,13Z,16Z)/22:5(7Z,10Z,13Z,16Z,19Z)) (SMP0077076); De Novo Triacylglycerol Biosynthesis TG(22:2(13Z,16Z)/22:4(7Z,10Z,13Z,16Z)/22:6(4Z,7Z,10Z,13Z,16Z,19Z)) (SMP0077077); De Novo Triacylglycerol Biosynthesis TG(22:2(13Z,16Z)/22:4(7Z,10Z,13Z,16Z)/24:0) (SMP0077078); De Novo Triacylglycerol Biosynthesis TG(22:2(13Z,16Z)/22:4(7Z,10Z,13Z,16Z)/24:1(15Z)) (SMP0077079); De Novo Triacylglycerol Biosynthesis TG(22:2(13Z,16Z)/22:5(4Z,7Z,10Z,13Z,16Z)/22:5(4Z,7Z,10Z,13Z,16Z)) (SMP0077080); De Novo Triacylglycerol Biosynthesis TG(22:2(13Z,16Z)/22:5(4Z,7Z,10Z,13Z,16Z)/22:5(7Z,10Z,13Z,16Z,19Z)) (SMP0077081); De Novo Triacylglycerol Biosynthesis TG(22:2(13Z,16Z)/22:5(4Z,7Z,10Z,13Z,16Z)/22:6(4Z,7Z,10Z,13Z,16Z,19Z)) (SMP0077082); De Novo Triacylglycerol Biosynthesis TG(22:2(13Z,16Z)/22:5(4Z,7Z,10Z,13Z,16Z)/24:0) (SMP0077083); De Novo Triacylglycerol Biosynthesis TG(22:2(13Z,16Z)/22:5(4Z,7Z,10Z,13Z,16Z)/24:1(15Z)) (SMP0077084); De Novo Triacylglycerol Biosynthesis TG(22:2(13Z,16Z)/22:5(7Z,10Z,13Z,16Z,19Z)/22:5(7Z,10Z,13Z,16Z,19Z)) (SMP0077085); De Novo Triacylglycerol Biosynthesis TG(22:2(13Z,16Z)/22:5(7Z,10Z,13Z,16Z,19Z)/22:6(4Z,7Z,10Z,13Z,16Z,19Z)) (SMP0077086); De Novo Triacylglycerol Biosynthesis TG(22:2(13Z,16Z)/22:5(7Z,10Z,13Z,16Z,19Z)/24:0) (SMP0077087); De Novo Triacylglycerol Biosynthesis TG(22:2(13Z,16Z)/22:5(7Z,10Z,13Z,16Z,19Z)/24:1(15Z)) (SMP0077088); De Novo Triacylglycerol Biosynthesis TG(22:2(13Z,16Z)/22:6(4Z,7Z,10Z,13Z,16Z,19Z)/22:6(4Z,7Z,10Z,13Z,16Z,19Z)) (SMP0077089); De Novo Triacylglycerol Biosynthesis TG(22:2(13Z,16Z)/22:6(4Z,7Z,10Z,13Z,16Z,19Z)/24:0) (SMP0077090)

Protein: Dihydroxyacetone phosphate acyltransferase (gene GNPAT, UniProt A4IF87, BMDBP00212) (part 40 of 47)